Possible Homo sapiens genes, matched automatically to the figure's text: ACO1, ACO2, IDH1, IDH2

Caption: Protein abundance profiles of enzymes in the Krebs Cycle for S. cerevisiae and S. pombe are overlaid on the flow diagram.
Paper: Multiplexed Proteome Profiling of Carbon Source Perturbations in Two Yeast Species with SL-SP3-TMT. Joao A. Paulo, et al. J Proteomics. ;210:103531-103531. PMC6889822, F4
Pathway figure: Multiplexed Proteome Profiling of Carbon Source Perturbations in Two Yeast Species with SL-SP3-TMT
